Ortholog: jagged-2
KEGG ortholog K21635
Symbol: JAG2

Pathways:
  Endocrine resistance (map01522)
  Notch signaling pathway (map04330)
  Th1 and Th2 cell differentiation (map04658)
  Pathways in cancer (map05200)
  Breast cancer (map05224)

Diseases:
  Limb-girdle muscular dystrophy (H00593)

Genes in model organisms:
  Homo sapiens (human): JAG2
  Mus musculus (house mouse): Jag2
  Rattus norvegicus (rat): Jag2
  Danio rerio (zebrafish): jag2b, jag2a

References:
  Luo B et al. Isolation and functional analysis of a cDNA for human Jagged2, a gene encoding a ligand for the Notch1 receptor. Mol Cell Biol 17:6057-67 (1997) PMID:9315665
